Reaction class: C8y-C8y:N2b+*-*+O1a:C8x+C8y-C8x+C8y
KEGG reaction class RC00393 (atom-type changes at the reaction centre, the different atoms and the matched atoms)

[Substrate-product pairs]
* Catechol / 2-Nitrophenol

[Reactions]
* 2-Nitrophenol + Oxygen + 2 NADPH + 2 H+ <=> Catechol + Nitrite + 2 NADP+ + H2O (R00828)
